Coffee
Mus musculus, Comparative Toxicogenomics Database, MeSH D003069

Coffee results in increased expression of mRNA:
- Cyp1a2, Gclc, Gsta1, Gsta3, Gsta4, Nqo1, Ugt1a6a (PMID 18028974)

Coffee results in increased expression of protein:
- Gsta1, Gsta3, Nqo1 (PMID 18028974)

Interactions in context:
- NFE2L2 protein promotes the reaction [Coffee results in increased expression of CYP1A2 mRNA] (PMID 18028974)
- NFE2L2 protein promotes the reaction [Coffee results in increased expression of GCLC mRNA] (PMID 18028974)
- NFE2L2 protein promotes the reaction [Coffee results in increased expression of GSTA1 mRNA] (PMID 18028974)
- NFE2L2 protein promotes the reaction [Coffee results in increased expression of GSTA3 mRNA] (PMID 18028974)
- NFE2L2 protein promotes the reaction [Coffee results in increased expression of GSTA4 mRNA] (PMID 18028974)
- NFE2L2 protein promotes the reaction [Coffee results in increased expression of NQO1 mRNA] (PMID 18028974)
- NFE2L2 protein promotes the reaction [Coffee results in increased expression of UGT1A6 mRNA] (PMID 18028974)
